T cell receptor signalling canonical pathway obtained by IPA obtained in comparison MM8_PM8
Biological pathway analysis by ArrayUnlock and Ingenuity Pathway Analysis. Ángeles Jiménez-Marín, et al. BMC Proc. 2009;3(Suppl 4):S6-S6. PMC2712749, F1

T cell receptor signalling canonical pathway obtained by IPA obtained in comparison MM8_PM8. Up- and down-regulated genes in red and green, respectively.

Possible Homo sapiens genes, matched automatically to the figure's text: LAT, GRP, IMP3
Possible Mus musculus genes, matched automatically to the figure's text: Lat, ras, Grp, Imp3
